Organism: Sodalis glossinidius (strain morsitans)

Sub-pathway: XMP from xanthine
Step 1 of 1: Xanthine-guanine phosphoribosyltransferase, gene gpt (SG0598), UniProt Q2NVF2, EC 2.4.2.-, 2.4.2.22
  guanine + 5-phospho-alpha-D-ribose 1-diphosphate => GMP + diphosphate [RHEA:25424]
  xanthine + 5-phospho-alpha-D-ribose 1-diphosphate => XMP + diphosphate [RHEA:10800]
  hypoxanthine + 5-phospho-alpha-D-ribose 1-diphosphate => IMP + diphosphate [RHEA:17973]
  Cofactors: Mg(2+)
  Location: Cell inner membrane; Peripheral membrane protein
  Function: Purine salvage pathway enzyme that catalyzes the transfer of the ribosyl-5-phosphate group from 5-phospho-alpha-D-ribose 1-diphosphate (PRPP) to the N9 position of the 6-oxopurines guanine and xanthine to form the corresponding ribonucleotides GMP (guanosine 5'-monophosphate) and XMP (xanthosine 5'-monophosphate), with the release of PPi. To a lesser extent, also acts on hypoxanthine.
  Evidence for the pathway: by sequence model

Pathway: XMP biosynthesis via salvage pathway (purine metabolism) in Sodalis glossinidius (strain morsitans).
